Reaction: Uracil + PD01352 = CPLX0-7651
Not balanced or not checked.

The same reaction in each source database:
- ModelSEED: Uracil + PD01352 = CPLX0-7651

Names: RXN0-5332.c

Source identifiers: ModelSEED rxn28704
MetaNetX MNXR178447
